Pathway figure: PI3K pathway
Paper: Breast Cancer Update 2014 – Focus on the Patient and the Tumour. N. Maass, et al. Geburtshilfe Frauenheilkd. 2015 Feb;75(2):170-182. PMC4361168, Fig. 1

Caption: The PI3K pathway.
